40S cytosolic small ribosomal subunit
Type: complex
Organism: Homo sapiens
Identifier: SIGNOR-C286
Members: RPS17, RPSA, RPS2, RPS4Y1, RPS3, RPS12, RPS19, RPS27, RPS9, RPS5, RPS10, RPS20, RPS3A, RPS7, RPS8, RPS15A, RPS16, RPS14, RPS23, RPS18, RPS29, RPS13, RPS11, RPS4X, RPS6, RPS15, RPS24, RPS25, RPS26, RPS28, FAU, RPS27A, RPS21, RPS27L, RPS4Y2

Curated causal relations that act on it:
1. rRNA_transcription (phenotype) up-regulates 40S cytosolic small ribosomal subunit (complex) (indirect).
  Evidence (PMID 25901680): Here we report the near-atomic structure of the human ribosome derived from high-resolution single-particle cryo-electron microscopy and atomic model building. The structure has an average resolution of 3.6 Å, reaching 2.9 Å resolution in the most stable regions.  The human ribosome (80S) has a molecular weight of 4.3 MDa: the large subunit (60S) consists of 28S, 5S and 5.8S rRNAs and 47 proteins, while the small subunit (40S) possesses a single 18S rRNA chain and 33 pro- teins.
2. EIF3_complex (complex: EIF3F, EIF3D, EIF3H, EIF3G, EIF3J, EIF3B, EIF3E, EIF3I, EIF3A, EIF3M, EIF3C, EIF3K, EIF3L) up-regulates the activity of 40S cytosolic small ribosomal subunit (complex) by binding.
  Evidence (PMID 16920360; Homo sapiens): EIF3 binds 40S and inhibits the association of 60S. Structural analysis suggests that eIF3 performs this scaffolding function by binding to the 40S subunit on its solvent-exposed surface rather than on its interface with the 60S subunit, where the decoding sites exist. This location of eIF3 seems ideally suited for its other proposed regulatory functions, including reinitiating translation on polycistronic mRNAs and acting as a receptor for protein kinases that control protein synthesis.
3. EIF1 (Eukaryotic translation initiation factor 1) up-regulates the activity of 40S cytosolic small ribosomal subunit (complex) by relocalization.
  Evidence (PMID 20921384; Homo sapiens): Genetic and biochemical studies have revealed several eukaryotic factors involved in selecting the correct initiation codon (3–6). Further analyses pointed toward eukaryotic initiation factor 1 (eIF1) as the key mediator of this process (7–10). eIF1 binds near the P-site of the small ribosomal subunit (11); this binding is thought to lead to an open conformation of the preinitiation complex favoring scanning
4. EIF1B (Eukaryotic translation initiation factor 1b) up-regulates the activity of 40S cytosolic small ribosomal subunit (complex) by relocalization.
  Evidence (PMID 20921384; Homo sapiens): Genetic and biochemical studies have revealed several eukaryotic factors involved in selecting the correct initiation codon (3–6). Further analyses pointed toward eukaryotic initiation factor 1 (eIF1) as the key mediator of this process (7–10). eIF1 binds near the P-site of the small ribosomal subunit (11); this binding is thought to lead to an open conformation of the preinitiation complex favoring scanning
5. EIF5B (Eukaryotic translation initiation factor 5B) down-regulates the activity of 40S cytosolic small ribosomal subunit (complex) by binding.
  Evidence (PMID 30211544; Homo sapiens): eIF5B promotes ribosomal subunit joining, with the help of eIF1A. Upon subunit joining, eIF5B hydrolyzes GTP and is released together with eIF1A. We found that human eIF5 interacts with eIF5B and may help recruit eIF5B to the PIC.
6. Host translation inhibitor nsp1 (Replicase polyprotein 1ab, Severe acute respiratory syndrome coronavirus 2) down-regulates the activity of 40S cytosolic small ribosomal subunit (complex) by binding.
  Evidence (PMID 33188728; Homo sapiens, NCI-H1299 cell): Our structure of the SARS-CoV-2 Nsp1 protein bound to the 40S ribosomal subunit establishes a mechanistic basis of the cellular effects of Nsp1, revealing a multifaceted mechanism of inhibition of the host protein synthesis at the initiation stage by the virusThis shows that Nsp1 not only plugs the mRNA entry channel but also keeps the 40S subunit in a conformation that is incompatible with mRNA loading.
7. FAU (Ubiquitin-like FUBI-ribosomal protein eS30 fusion protein) is a component of 40S cytosolic small ribosomal subunit (complex).
  Evidence (PMID 25901680; in vitro): Here we report the near-atomic structure of the human ribosome derived from high-resolution single-particle cryo-electron microscopy and atomic model building. The structure has an average resolution of 3.6 Å, reaching 2.9 Å resolution in the most stable regions.  The human ribosome (80S) has a molecular weight of 4.3 MDa: the large subunit (60S) consists of 28S, 5S and 5.8S rRNAs and 47 proteins, while the small subunit (40S) possesses a single 18S rRNA chain and 33 pro- teins.
8. RPS10 (Small ribosomal subunit protein eS10) is a component of 40S cytosolic small ribosomal subunit (complex).
  Evidence (PMID 25901680; in vitro): Here we report the near-atomic structure of the human ribosome derived from high-resolution single-particle cryo-electron microscopy and atomic model building. The structure has an average resolution of 3.6 Å, reaching 2.9 Å resolution in the most stable regions.  The human ribosome (80S) has a molecular weight of 4.3 MDa: the large subunit (60S) consists of 28S, 5S and 5.8S rRNAs and 47 proteins, while the small subunit (40S) possesses a single 18S rRNA chain and 33 pro- teins.
9. RPS11 (Small ribosomal subunit protein uS17) is a component of 40S cytosolic small ribosomal subunit (complex).
  Evidence (PMID 25901680; in vitro): Here we report the near-atomic structure of the human ribosome derived from high-resolution single-particle cryo-electron microscopy and atomic model building. The structure has an average resolution of 3.6 Å, reaching 2.9 Å resolution in the most stable regions.  The human ribosome (80S) has a molecular weight of 4.3 MDa: the large subunit (60S) consists of 28S, 5S and 5.8S rRNAs and 47 proteins, while the small subunit (40S) possesses a single 18S rRNA chain and 33 pro- teins.
10. RPS12 (Small ribosomal subunit protein eS12) is a component of 40S cytosolic small ribosomal subunit (complex).
  Evidence (PMID 25901680; in vitro): Here we report the near-atomic structure of the human ribosome derived from high-resolution single-particle cryo-electron microscopy and atomic model building. The structure has an average resolution of 3.6 Å, reaching 2.9 Å resolution in the most stable regions.  The human ribosome (80S) has a molecular weight of 4.3 MDa: the large subunit (60S) consists of 28S, 5S and 5.8S rRNAs and 47 proteins, while the small subunit (40S) possesses a single 18S rRNA chain and 33 pro- teins.
11. RPS13 (Small ribosomal subunit protein uS15) is a component of 40S cytosolic small ribosomal subunit (complex).
  Evidence (PMID 25901680; in vitro): Here we report the near-atomic structure of the human ribosome derived from high-resolution single-particle cryo-electron microscopy and atomic model building. The structure has an average resolution of 3.6 Å, reaching 2.9 Å resolution in the most stable regions.  The human ribosome (80S) has a molecular weight of 4.3 MDa: the large subunit (60S) consists of 28S, 5S and 5.8S rRNAs and 47 proteins, while the small subunit (40S) possesses a single 18S rRNA chain and 33 pro- teins.
12. RPS14 (Small ribosomal subunit protein uS11) is a component of 40S cytosolic small ribosomal subunit (complex).
  Evidence (PMID 25901680; in vitro): Here we report the near-atomic structure of the human ribosome derived from high-resolution single-particle cryo-electron microscopy and atomic model building. The structure has an average resolution of 3.6 Å, reaching 2.9 Å resolution in the most stable regions.  The human ribosome (80S) has a molecular weight of 4.3 MDa: the large subunit (60S) consists of 28S, 5S and 5.8S rRNAs and 47 proteins, while the small subunit (40S) possesses a single 18S rRNA chain and 33 pro- teins.
13. RPS15 (Small ribosomal subunit protein uS19) is a component of 40S cytosolic small ribosomal subunit (complex).
  Evidence (PMID 25901680; in vitro): Here we report the near-atomic structure of the human ribosome derived from high-resolution single-particle cryo-electron microscopy and atomic model building. The structure has an average resolution of 3.6 Å, reaching 2.9 Å resolution in the most stable regions.  The human ribosome (80S) has a molecular weight of 4.3 MDa: the large subunit (60S) consists of 28S, 5S and 5.8S rRNAs and 47 proteins, while the small subunit (40S) possesses a single 18S rRNA chain and 33 pro- teins.
14. RPS15A (Small ribosomal subunit protein uS8) is a component of 40S cytosolic small ribosomal subunit (complex).
  Evidence (PMID 25901680; in vitro): Here we report the near-atomic structure of the human ribosome derived from high-resolution single-particle cryo-electron microscopy and atomic model building. The structure has an average resolution of 3.6 Å, reaching 2.9 Å resolution in the most stable regions.  The human ribosome (80S) has a molecular weight of 4.3 MDa: the large subunit (60S) consists of 28S, 5S and 5.8S rRNAs and 47 proteins, while the small subunit (40S) possesses a single 18S rRNA chain and 33 pro- teins.
15. RPS16 (Small ribosomal subunit protein uS9) is a component of 40S cytosolic small ribosomal subunit (complex).
  Evidence (PMID 25901680; in vitro): Here we report the near-atomic structure of the human ribosome derived from high-resolution single-particle cryo-electron microscopy and atomic model building. The structure has an average resolution of 3.6 Å, reaching 2.9 Å resolution in the most stable regions.  The human ribosome (80S) has a molecular weight of 4.3 MDa: the large subunit (60S) consists of 28S, 5S and 5.8S rRNAs and 47 proteins, while the small subunit (40S) possesses a single 18S rRNA chain and 33 pro- teins.
16. RPS17 (Small ribosomal subunit protein eS17) is a component of 40S cytosolic small ribosomal subunit (complex).
  Evidence (PMID 25901680; in vitro): Here we report the near-atomic structure of the human ribosome derived from high-resolution single-particle cryo-electron microscopy and atomic model building. The structure has an average resolution of 3.6 Å, reaching 2.9 Å resolution in the most stable regions.  The human ribosome (80S) has a molecular weight of 4.3 MDa: the large subunit (60S) consists of 28S, 5S and 5.8S rRNAs and 47 proteins, while the small subunit (40S) possesses a single 18S rRNA chain and 33 pro- teins.
17. RPS18 (Small ribosomal subunit protein uS13) is a component of 40S cytosolic small ribosomal subunit (complex).
  Evidence (PMID 25901680; in vitro): Here we report the near-atomic structure of the human ribosome derived from high-resolution single-particle cryo-electron microscopy and atomic model building. The structure has an average resolution of 3.6 Å, reaching 2.9 Å resolution in the most stable regions.  The human ribosome (80S) has a molecular weight of 4.3 MDa: the large subunit (60S) consists of 28S, 5S and 5.8S rRNAs and 47 proteins, while the small subunit (40S) possesses a single 18S rRNA chain and 33 pro- teins.
18. RPS19 (Small ribosomal subunit protein eS19) is a component of 40S cytosolic small ribosomal subunit (complex).
  Evidence (PMID 25901680; in vitro): Here we report the near-atomic structure of the human ribosome derived from high-resolution single-particle cryo-electron microscopy and atomic model building. The structure has an average resolution of 3.6 Å, reaching 2.9 Å resolution in the most stable regions.  The human ribosome (80S) has a molecular weight of 4.3 MDa: the large subunit (60S) consists of 28S, 5S and 5.8S rRNAs and 47 proteins, while the small subunit (40S) possesses a single 18S rRNA chain and 33 pro- teins.
19. RPS2 (Small ribosomal subunit protein uS5) is a component of 40S cytosolic small ribosomal subunit (complex).
  Evidence (PMID 25901680; in vitro): Here we report the near-atomic structure of the human ribosome derived from high-resolution single-particle cryo-electron microscopy and atomic model building. The structure has an average resolution of 3.6 Å, reaching 2.9 Å resolution in the most stable regions.  The human ribosome (80S) has a molecular weight of 4.3 MDa: the large subunit (60S) consists of 28S, 5S and 5.8S rRNAs and 47 proteins, while the small subunit (40S) possesses a single 18S rRNA chain and 33 pro- teins.
20. RPS20 (Small ribosomal subunit protein uS10) is a component of 40S cytosolic small ribosomal subunit (complex).
  Evidence (PMID 25901680; in vitro): Here we report the near-atomic structure of the human ribosome derived from high-resolution single-particle cryo-electron microscopy and atomic model building. The structure has an average resolution of 3.6 Å, reaching 2.9 Å resolution in the most stable regions.  The human ribosome (80S) has a molecular weight of 4.3 MDa: the large subunit (60S) consists of 28S, 5S and 5.8S rRNAs and 47 proteins, while the small subunit (40S) possesses a single 18S rRNA chain and 33 pro- teins.
21. RPS21 (Small ribosomal subunit protein eS21) is a component of 40S cytosolic small ribosomal subunit (complex).
  Evidence (PMID 25901680; in vitro): Here we report the near-atomic structure of the human ribosome derived from high-resolution single-particle cryo-electron microscopy and atomic model building. The structure has an average resolution of 3.6 Å, reaching 2.9 Å resolution in the most stable regions.  The human ribosome (80S) has a molecular weight of 4.3 MDa: the large subunit (60S) consists of 28S, 5S and 5.8S rRNAs and 47 proteins, while the small subunit (40S) possesses a single 18S rRNA chain and 33 pro- teins.
22. RPS23 (Small ribosomal subunit protein uS12) is a component of 40S cytosolic small ribosomal subunit (complex).
  Evidence (PMID 25901680; in vitro): Here we report the near-atomic structure of the human ribosome derived from high-resolution single-particle cryo-electron microscopy and atomic model building. The structure has an average resolution of 3.6 Å, reaching 2.9 Å resolution in the most stable regions.  The human ribosome (80S) has a molecular weight of 4.3 MDa: the large subunit (60S) consists of 28S, 5S and 5.8S rRNAs and 47 proteins, while the small subunit (40S) possesses a single 18S rRNA chain and 33 pro- teins.
23. RPS24 (Small ribosomal subunit protein eS24) is a component of 40S cytosolic small ribosomal subunit (complex).
  Evidence (PMID 25901680; in vitro): Here we report the near-atomic structure of the human ribosome derived from high-resolution single-particle cryo-electron microscopy and atomic model building. The structure has an average resolution of 3.6 Å, reaching 2.9 Å resolution in the most stable regions.  The human ribosome (80S) has a molecular weight of 4.3 MDa: the large subunit (60S) consists of 28S, 5S and 5.8S rRNAs and 47 proteins, while the small subunit (40S) possesses a single 18S rRNA chain and 33 pro- teins.
24. RPS25 (Small ribosomal subunit protein eS25) is a component of 40S cytosolic small ribosomal subunit (complex).
  Evidence (PMID 25901680; in vitro): Here we report the near-atomic structure of the human ribosome derived from high-resolution single-particle cryo-electron microscopy and atomic model building. The structure has an average resolution of 3.6 Å, reaching 2.9 Å resolution in the most stable regions.  The human ribosome (80S) has a molecular weight of 4.3 MDa: the large subunit (60S) consists of 28S, 5S and 5.8S rRNAs and 47 proteins, while the small subunit (40S) possesses a single 18S rRNA chain and 33 pro- teins.
25. RPS26 (Small ribosomal subunit protein eS26) is a component of 40S cytosolic small ribosomal subunit (complex).
  Evidence (PMID 25901680; in vitro): Here we report the near-atomic structure of the human ribosome derived from high-resolution single-particle cryo-electron microscopy and atomic model building. The structure has an average resolution of 3.6 Å, reaching 2.9 Å resolution in the most stable regions.  The human ribosome (80S) has a molecular weight of 4.3 MDa: the large subunit (60S) consists of 28S, 5S and 5.8S rRNAs and 47 proteins, while the small subunit (40S) possesses a single 18S rRNA chain and 33 pro- teins.
26. RPS27 (Small ribosomal subunit protein eS27) is a component of 40S cytosolic small ribosomal subunit (complex).
  Evidence (PMID 25901680; in vitro): Here we report the near-atomic structure of the human ribosome derived from high-resolution single-particle cryo-electron microscopy and atomic model building. The structure has an average resolution of 3.6 Å, reaching 2.9 Å resolution in the most stable regions.  The human ribosome (80S) has a molecular weight of 4.3 MDa: the large subunit (60S) consists of 28S, 5S and 5.8S rRNAs and 47 proteins, while the small subunit (40S) possesses a single 18S rRNA chain and 33 pro- teins.
27. RPS27A (Ubiquitin-ribosomal protein eS31 fusion protein) is a component of 40S cytosolic small ribosomal subunit (complex).
  Evidence (PMID 25901680; in vitro): Here we report the near-atomic structure of the human ribosome derived from high-resolution single-particle cryo-electron microscopy and atomic model building. The structure has an average resolution of 3.6 Å, reaching 2.9 Å resolution in the most stable regions.  The human ribosome (80S) has a molecular weight of 4.3 MDa: the large subunit (60S) consists of 28S, 5S and 5.8S rRNAs and 47 proteins, while the small subunit (40S) possesses a single 18S rRNA chain and 33 pro- teins.
28. RPS27L (Ribosomal protein eS27-like) is a component of 40S cytosolic small ribosomal subunit (complex).
  Evidence (PMID 25901680; in vitro): Here we report the near-atomic structure of the human ribosome derived from high-resolution single-particle cryo-electron microscopy and atomic model building. The structure has an average resolution of 3.6 Å, reaching 2.9 Å resolution in the most stable regions.  The human ribosome (80S) has a molecular weight of 4.3 MDa: the large subunit (60S) consists of 28S, 5S and 5.8S rRNAs and 47 proteins, while the small subunit (40S) possesses a single 18S rRNA chain and 33 pro- teins.
29. RPS28 (Small ribosomal subunit protein eS28) is a component of 40S cytosolic small ribosomal subunit (complex).
  Evidence (PMID 25901680; in vitro): Here we report the near-atomic structure of the human ribosome derived from high-resolution single-particle cryo-electron microscopy and atomic model building. The structure has an average resolution of 3.6 Å, reaching 2.9 Å resolution in the most stable regions.  The human ribosome (80S) has a molecular weight of 4.3 MDa: the large subunit (60S) consists of 28S, 5S and 5.8S rRNAs and 47 proteins, while the small subunit (40S) possesses a single 18S rRNA chain and 33 pro- teins.
30. RPS29 (Small ribosomal subunit protein uS14) is a component of 40S cytosolic small ribosomal subunit (complex).
  Evidence (PMID 25901680; in vitro): Here we report the near-atomic structure of the human ribosome derived from high-resolution single-particle cryo-electron microscopy and atomic model building. The structure has an average resolution of 3.6 Å, reaching 2.9 Å resolution in the most stable regions.  The human ribosome (80S) has a molecular weight of 4.3 MDa: the large subunit (60S) consists of 28S, 5S and 5.8S rRNAs and 47 proteins, while the small subunit (40S) possesses a single 18S rRNA chain and 33 pro- teins.
31. RPS3 (Small ribosomal subunit protein uS3) is a component of 40S cytosolic small ribosomal subunit (complex).
  Evidence (PMID 25901680; in vitro): Here we report the near-atomic structure of the human ribosome derived from high-resolution single-particle cryo-electron microscopy and atomic model building. The structure has an average resolution of 3.6 Å, reaching 2.9 Å resolution in the most stable regions.  The human ribosome (80S) has a molecular weight of 4.3 MDa: the large subunit (60S) consists of 28S, 5S and 5.8S rRNAs and 47 proteins, while the small subunit (40S) possesses a single 18S rRNA chain and 33 pro- teins.
32. RPS3A (Small ribosomal subunit protein eS1) is a component of 40S cytosolic small ribosomal subunit (complex).
  Evidence (PMID 25901680; in vitro): Here we report the near-atomic structure of the human ribosome derived from high-resolution single-particle cryo-electron microscopy and atomic model building. The structure has an average resolution of 3.6 Å, reaching 2.9 Å resolution in the most stable regions.  The human ribosome (80S) has a molecular weight of 4.3 MDa: the large subunit (60S) consists of 28S, 5S and 5.8S rRNAs and 47 proteins, while the small subunit (40S) possesses a single 18S rRNA chain and 33 pro- teins.
33. RPS4X (Small ribosomal subunit protein eS4, X isoform) is a component of 40S cytosolic small ribosomal subunit (complex).
  Evidence (PMID 25901680; in vitro): Here we report the near-atomic structure of the human ribosome derived from high-resolution single-particle cryo-electron microscopy and atomic model building. The structure has an average resolution of 3.6 Å, reaching 2.9 Å resolution in the most stable regions.  The human ribosome (80S) has a molecular weight of 4.3 MDa: the large subunit (60S) consists of 28S, 5S and 5.8S rRNAs and 47 proteins, while the small subunit (40S) possesses a single 18S rRNA chain and 33 pro- teins.
34. RPS4Y1 (Small ribosomal subunit protein eS4, Y isoform 1) is a component of 40S cytosolic small ribosomal subunit (complex).
  Evidence (PMID 25901680; in vitro): Here we report the near-atomic structure of the human ribosome derived from high-resolution single-particle cryo-electron microscopy and atomic model building. The structure has an average resolution of 3.6 Å, reaching 2.9 Å resolution in the most stable regions.  The human ribosome (80S) has a molecular weight of 4.3 MDa: the large subunit (60S) consists of 28S, 5S and 5.8S rRNAs and 47 proteins, while the small subunit (40S) possesses a single 18S rRNA chain and 33 pro- teins.
35. RPS4Y2 (Small ribosomal subunit protein eS4, Y isoform 2) is a component of 40S cytosolic small ribosomal subunit (complex).
  Evidence (PMID 25901680; in vitro): Here we report the near-atomic structure of the human ribosome derived from high-resolution single-particle cryo-electron microscopy and atomic model building. The structure has an average resolution of 3.6 Å, reaching 2.9 Å resolution in the most stable regions.  The human ribosome (80S) has a molecular weight of 4.3 MDa: the large subunit (60S) consists of 28S, 5S and 5.8S rRNAs and 47 proteins, while the small subunit (40S) possesses a single 18S rRNA chain and 33 pro- teins.
36. RPS5 (Small ribosomal subunit protein uS7) is a component of 40S cytosolic small ribosomal subunit (complex).
  Evidence (PMID 25901680; in vitro): Here we report the near-atomic structure of the human ribosome derived from high-resolution single-particle cryo-electron microscopy and atomic model building. The structure has an average resolution of 3.6 Å, reaching 2.9 Å resolution in the most stable regions.  The human ribosome (80S) has a molecular weight of 4.3 MDa: the large subunit (60S) consists of 28S, 5S and 5.8S rRNAs and 47 proteins, while the small subunit (40S) possesses a single 18S rRNA chain and 33 pro- teins.
37. RPS6 (Small ribosomal subunit protein eS6) is a component of 40S cytosolic small ribosomal subunit (complex).
  Evidence (PMID 25901680; in vitro): Here we report the near-atomic structure of the human ribosome derived from high-resolution single-particle cryo-electron microscopy and atomic model building. The structure has an average resolution of 3.6 Å, reaching 2.9 Å resolution in the most stable regions.  The human ribosome (80S) has a molecular weight of 4.3 MDa: the large subunit (60S) consists of 28S, 5S and 5.8S rRNAs and 47 proteins, while the small subunit (40S) possesses a single 18S rRNA chain and 33 pro- teins.
38. RPS7 (Small ribosomal subunit protein eS7) is a component of 40S cytosolic small ribosomal subunit (complex).
  Evidence (PMID 25901680; in vitro): Here we report the near-atomic structure of the human ribosome derived from high-resolution single-particle cryo-electron microscopy and atomic model building. The structure has an average resolution of 3.6 Å, reaching 2.9 Å resolution in the most stable regions.  The human ribosome (80S) has a molecular weight of 4.3 MDa: the large subunit (60S) consists of 28S, 5S and 5.8S rRNAs and 47 proteins, while the small subunit (40S) possesses a single 18S rRNA chain and 33 pro- teins.
39. RPS8 (Small ribosomal subunit protein eS8) is a component of 40S cytosolic small ribosomal subunit (complex).
  Evidence (PMID 25901680; in vitro): Here we report the near-atomic structure of the human ribosome derived from high-resolution single-particle cryo-electron microscopy and atomic model building. The structure has an average resolution of 3.6 Å, reaching 2.9 Å resolution in the most stable regions.  The human ribosome (80S) has a molecular weight of 4.3 MDa: the large subunit (60S) consists of 28S, 5S and 5.8S rRNAs and 47 proteins, while the small subunit (40S) possesses a single 18S rRNA chain and 33 pro- teins.
40. RPS9 (Small ribosomal subunit protein uS4) is a component of 40S cytosolic small ribosomal subunit (complex).
  Evidence (PMID 25901680; in vitro): Here we report the near-atomic structure of the human ribosome derived from high-resolution single-particle cryo-electron microscopy and atomic model building. The structure has an average resolution of 3.6 Å, reaching 2.9 Å resolution in the most stable regions.  The human ribosome (80S) has a molecular weight of 4.3 MDa: the large subunit (60S) consists of 28S, 5S and 5.8S rRNAs and 47 proteins, while the small subunit (40S) possesses a single 18S rRNA chain and 33 pro- teins.
41. RPSA (Small ribosomal subunit protein uS2) is a component of 40S cytosolic small ribosomal subunit (complex).
  Evidence (PMID 25901680; in vitro): Here we report the near-atomic structure of the human ribosome derived from high-resolution single-particle cryo-electron microscopy and atomic model building. The structure has an average resolution of 3.6 Å, reaching 2.9 Å resolution in the most stable regions.  The human ribosome (80S) has a molecular weight of 4.3 MDa: the large subunit (60S) consists of 28S, 5S and 5.8S rRNAs and 47 proteins, while the small subunit (40S) possesses a single 18S rRNA chain and 33 pro- teins.